RHEA:40767: ginsenosidase type IV

Enzyme classification: EC 3.2.1.194, ginsenosidase type IV
Equation: (20S)-ginsenoside R1 + H2O = (20S)-ginsenoside Rg1 + D-xylose
Left side:
- (20S)-ginsenoside R1 [notoginsenoside R1]: CHEBI:77149; formula C47H80O18, charge 0; SMILES CC(C)=CCC[C@](C)(O[C@@H]1O[C@H](CO)[C@@H](O)[C@H](O)[C@H]1O)[C@H]1CC[C@]2(C)[C@@H]1[C@H](O)C[C@@H]1[C@@]3(C)CC[C@H](O)C(C)(C)[C@@H]3[C@@H](O[C@@H]3O[C@H](CO)[C@@H](O)[C@H](O)[C@H]3O[C@@H]3OC[C@@H](O)[C@H](O)[C@H]3O)C[C@]12C
- H2O [water]: CHEBI:15377; formula H2O, charge 0; SMILES O
Right side:
- (20S)-ginsenoside Rg1 [ginsenoside Rg1]: CHEBI:67987; formula C42H72O14, charge 0; SMILES CC(C)=CCC[C@](C)(O[C@@H]1O[C@H](CO)[C@@H](O)[C@H](O)[C@H]1O)[C@H]1CC[C@]2(C)[C@@H]1[C@H](O)C[C@@H]1[C@@]3(C)CC[C@H](O)C(C)(C)[C@@H]3[C@@H](O[C@@H]3O[C@H](CO)[C@@H](O)[C@H](O)[C@H]3O)C[C@]12C
- D-xylose [D-xylopyranose]: CHEBI:53455; formula C5H10O5, charge 0; SMILES OC1OC[C@@H](O)[C@H](O)[C@H]1O
Reaction SMILES (left to right): [H][C@]12C[C@@H](O)[C@]3([H])[C@@]([H])([C@](C)(CCC=C(C)C)O[C@@H]4O[C@H](CO)[C@@H](O)[C@H](O)[C@H]4O)CC[C@@]3(C)[C@]1(C)C[C@H](O[C@@H]1O[C@H](CO)[C@@H](O)[C@H](O)[C@H]1O[C@@H]1OC[C@@H](O)[C@H](O)[C@H]1O)[C@@]1([H])C(C)(C)[C@@H](O)CC[C@]21C.[H]O[H]>>[H][C@]12C[C@@H](O)[C@]3([H])[C@@]([H])([C@](C)(CCC=C(C)C)O[C@@H]4O[C@H](CO)[C@@H](O)[C@H](O)[C@H]4O)CC[C@@]3(C)[C@]1(C)C[C@H](O[C@@H]1O[C@H](CO)[C@@H](O)[C@H](O)[C@H]1O)[C@@]1([H])C(C)(C)[C@@H](O)CC[C@]21C.OC1OC[C@@H](O)[C@H](O)[C@H]1O
Status: approved, chemically balanced.
Cross-references: MetaCyc RXN-14581

Literature: PMID:22031031
